# Tafluprost (JAN/USAN/INN)
KEGG drug D06274
Also called: Zioptan (TN)

## Properties
Formula: C25H34F2O5
Exact mass: 452.2374
Mol weight: 452.53

## Efficacy
Antiglaucoma, Prostaglandin F receptor agonist

## Diseases
Open-angle glaucoma

## Targets
PTGFR

## Pathways of the targets
Calcium signaling pathway (hsa04020)
Neuroactive ligand-receptor interaction (hsa04080)

## Class
Hormonal agent
DG01961  Prostaglandin derivative
DG01960  Prostaglandin F derivative
Ophthalmic agent
DG03201  Intraocular pressure lowering agent

## Classification
Anatomical Therapeutic Chemical (ATC) classification > S SENSORY ORGANS > S01 OPHTHALMOLOGICALS > S01E ANTIGLAUCOMA PREPARATIONS AND MIOTICS > S01EE Prostaglandin analogues > S01EE05 Tafluprost
USP drug classification > Ophthalmic Agents > Intraocular Pressure Lowering Agents > Prostaglandin and Prostamide Analogs, Ophthalmic > Tafluprost
Therapeutic category of drugs in Japan > 1  Agents affecting nervous system and sensory organs > 13  Agents affecting sensory organs > 131  Ophthalmic agents > 1319  Others
Drug groups > Hormonal agent > DG01961  Prostaglandin derivative > DG01960  Prostaglandin F derivative
Drug groups > Ophthalmic agent > DG03201  Intraocular pressure lowering agent
Drug classes > Ophthalmic agent > DG03201  Intraocular pressure lowering agent
Target-based classification of drugs > G Protein-coupled receptors > Rhodopsin family > Prostaglandin > PTGFR
New drug approvals in the USA [br08319.html] > New molecular entities and new therapeutic biological products
New drug approvals in Japan [br08318.html] > Drugs with new active ingredients
New drug approvals in the USA, Europe and Japan [br08328.html] > Approval dates by FDA, EMA and PMDA

## Comment
Prostaglandin derivative
Therapeutic category: 1319
ATC code: S01EE05
Product: D06274<JP/US>
Product (mixture): D10569<JP>

## Cross-references
CAS: 209860-87-7
PubChem: 47207932
ChEBI: 66899
LigandBox: D06274
